Candidate Homo sapiens genes, from OCR of the figure and alias matching: PRL, IGF2, PRLR

Caption: Graphic summary of factors regulating β-cell proliferation and size as a function of pancreas developmental stages. At E13.5, PRLR is already expressed in fully differentiated β-cells and only activated by placental lactogen hormones (PL), since PRL levels are undetectable at this stage. However, PRL exposure stimulates embryonic pancreatic rudiment growth and β-cell proliferation (). PRLR activation leads to stimulation of insulin growth factor II (Igf2) expression, notably before birth, and presumably its secretion. At E18.5, PRLR is strongly activated by both PL and PRL inducing at least through S6K pathway (). Drastic IGF-II production was observed, which may act in an autocrine/paracrine manner through IGF receptor (IGF-R) signaling. Other sources of IGF-II could also account for enhanced β-cell proliferation (see ) and increased β-cell size (see ). After birth (D6.5), IGF-II was almost undetectable; PRL alone induces other target genes, whereas proliferation rate is largely reduced. Even though a second wave of β-cell proliferation will take place later (D20) in rodents.
Paper: Defective prolactin signaling impairs pancreatic β-cell development during the perinatal period. Julien Auffret, et al. Am J Physiol Endocrinol Metab. 2013 Nov 15;305(10):E1309-E1318. PMC3840213, F8
Pathway figure: Graphic summary of factors regulating Beta-cell proliferation and size as a function of pancreas developmental stages
